Organism: Homo sapiens

Regulation collected from pathway and interaction resources:
- FOXP3 (Forkhead box protein P3) regulates transcription of [this gene product] [HTRIdb; PMID 20554955]

Intercellular roles and location: plasma membrane, transmembrane, transmembrane predicted

Target: NALF1
Identifier: B1AL88
Protein name: NALCN channel auxiliary factor 1